Pathway figure: Insulin signalling attenuates cAMP-mediated lipolysis at multiple steps in adipocytes
Paper: Insulin signalling mechanisms for triacylglycerol storage. M. P. Czech, et al. Diabetologia. ;56(5):949-964. PMC3652374, Fig. 1
Candidate Homo sapiens genes, from OCR of the figure and alias matching: MAG, TG, INSR, IRS1, GRB10, PLIN1, PDE5A, PDE3B

Caption: Insulin signalling attenuates cAMP-mediated lipolysis at multiple steps in adipocytes. (a) NPs signal through NP receptor A to increase cGMP levels and activate PKG. (b) Stimulation of the β-adrenergic receptor increases cAMP levels, which activates PKA. (c) The lipolytic actions of PKA and PKG converge through phosphorylating perilipin-1 (Plin1), releasing CGI-58 to bind and activate ATGL, thereby stimulating hydrolysis of triacylglycerol to DAG. (d) Both PKA and PKG also phosphorylate HSL, inducing its translocation to lipid droplets, where it interacts with phosphorylated perilipin and acts primarily to convert DAG to MAG. (e) Activation of the insulin receptor–IRS signalling pathway inhibits lipolysis through activation of adipose-specific phospholipase A2 (AdPLA2), which inhibits adenylate cyclase via prostaglandin E2synthesis, while activation of Akt leads to phosphodiesterase 3B (PDE-3B) activation to lower cAMP levels. Lipid droplet protein FSP27 is also upregulated by insulin signalling. (f) mTORC1 acts as a critical node in the control of adipocyte lipid metabolism, through reducing Atgl mRNA levels and (g) stimulating lipogenesis via SREBP1-c. Alternatively, mTORC1 stimulates a negative feedback loop through activation of (h) S6K and growth factor receptor-bound protein 10 (GRB10). (i) PKA can also regulate adipocyte lipid handling by modulating its own activity by phosphorylating and activating PDE-3B, while PKA has also been shown to (j) inhibit mTORC1
